Organism: Caenorhabditis elegans

Receptors in cell-cell communication lists:
1. glp-1 (Protein glp-1): listed by Armingol 2022; Notch signaling; membrane-bound; DLL to Notch; literature supported
2. lin-12 (Protein lin-12): listed by Armingol 2022; Notch signaling; membrane-bound; DLL to Notch; literature supported

Ligand: apx-1
Protein name: Anterior pharynx in excess protein 1